L-arginine biosynthesis in Anaeromyxobacter dehalogenans (strain 2CP-C)

Class: Amino-acid biosynthesis

Regulator: Arginine repressor, gene argR (Adeh_0586), UniProt Q2INH7
  Location: Cytoplasm
  Function: Regulates arginine biosynthesis genes.

Sub-pathway: L-arginine from L-ornithine and carbamoyl phosphate
Step 3 of 3: Argininosuccinate lyase, gene argH (Adeh_4071), UniProt Q2IGX8, EC 4.3.2.1
  2-(N(omega)-L-arginino)succinate = fumarate + L-arginine [RHEA:24020]
  Location: Cytoplasm
  Evidence for the pathway: by sequence model

Sub-pathway: N(2)-acetyl-L-ornithine from L-glutamate
Step 2 of 4: Acetylglutamate kinase, gene argB (Adeh_0172), UniProt Q2IMB4, EC 2.7.2.8
  N-acetyl-L-glutamate + ATP = N-acetyl-L-glutamyl 5-phosphate + ADP [RHEA:14629]
  Location: Cytoplasm
  Function: Catalyzes the ATP-dependent phosphorylation of N-acetyl-L-glutamate.
  Evidence for the pathway: by sequence model
